Glycogenosis, Type VI. Hers Disease
Source: PathBank, through Pathway Commons. Organism: Homo sapiens.
The pairs below are inferred automatically from reactions and complexes. Any citations are for those, not for the pair itself.

Relations between its molecules:
AGL catalyses a step that precedes the step catalysed by GCK [PMID 1502186, 1545870, 1570017, 1871135, 2961257, 7150652 and 10 more]; HK2 [PMID 1871135, 2177945, 2961257, 7150652, 8325892, 8786021 and 7 more]; PYGL [PMID 2961257, 9536091].
Each of AMY1A, AMY1B, AMY1C catalyses a step that precedes the step catalysed by MGAM [PMID 385176, 890964, 2452973, 3143729, 3897250, 8368500 and 4 more].
GBE1 catalyses a step that precedes the step catalysed by PYGL.
GCK catalyses a step that precedes the step catalysed by GPI; PGM1 [PMID 1871135, 2533352, 4829444, 7150652, 7902568, 8325892 and 8 more].
GPI catalyses a step that precedes the step catalysed by PGM1 [PMID 2241164, 4829444, 7902568, 7989588, 8530082, 11371164 and 4 more].
GYS2 catalyses a step that precedes the step catalysed by AGL, GBE1.
HK2 catalyses a step that precedes the step catalysed by GPI [PMID 2241164, 8530082, 19064002]; PGM1 [PMID 1871135, 2177945, 2533352, 4829444, 7150652, 7902568 and 10 more].
MGAM catalyses a step that precedes the step catalysed by AMY1A, AMY1B, AMY1C [PMID 385176, 890964, 1560017, 3143729, 8528071]; GCK [PMID 4743896, 6814909, 8325892]; HK2 [PMID 2177945, 4743896, 6814909, 21177945].
PGM1 catalyses a step that precedes the step catalysed by GPI [PMID 2241164, 4829444, 8530082, 19064002]; PGM2L1 [PMID 2533352]; UGP2 [PMID 2533352, 4829444, 5348606, 5427280, 7902568, 8631325 and 1 more].
PYGL catalyses a step that precedes the step catalysed by AGL [PMID 2961257, 9536091]; GBE1; PGM1 [PMID 2533352, 3346228, 4829444, 9536091]; PGM2L1 [PMID 9536091]; UGP2 [PMID 2667896, 3346228, 5348606, 5427280, 8631325, 9119383 and 2 more].
SI catalyses a step that precedes the step catalysed by GCK [PMID 807575, 8325892]; HK2 [PMID 807575, 2177945, 21177945].
UGDH catalyses a step that precedes the step catalysed by UGT2B11 [PMID 1352209, 2249376, 8301571, 12433823, 14570768, 14680362].
UGP2 catalyses a step that precedes the step catalysed by GYS2 [PMID 5348606, 5427280, 8602861, 8631325, 8831078, 9119383 and 10 more]; UGDH [PMID 5348606, 5427280, 8631325, 9119383, 9296457, 9737970 and 1 more].
Isovalerylglucuronide is consumed under control of GUSB.
Glyceric acid 1,3-biphosphate is consumed under control of PGM2L1.
UDP-D-glucose is consumed under control of GYS2 [PMID 17478001]; PGM1, UGDH.
Each of water, NAD(+) is consumed under control of UGDH.
ATP is consumed under control of GCK.
UTP is consumed under control of UGP2.
D-glucopyranose 1-phosphate is consumed under control of PGM1, PGM2L1, UGP2.
beta-D-fructofuranose 6-phosphate is consumed under control of GPI.
UDP-alpha-D-glucuronic acid is consumed under control of UGT2B11.
alpha-D-glucose is consumed under control of GCK [PMID 1502186, 1545870, 1570017, 1871135, 7150652, 8325892 and 8 more]; MGAM.
sucrose is consumed under control of SI [PMID 807575, 1560017, 3143729, 3800897, 3897250, 16329100 and 1 more].
phosphate(3-) is consumed under control of PYGL.
glycogen is consumed under control of AMY1A, AMY1B, AMY1C, PYGL.
amylose is consumed under control of AGL, GBE1.
beta-D-fructofuranose is consumed under control of HK2.
dextrin is consumed under control of MGAM.
D-glucopyranose 6-phosphate is consumed under control of GPI; PGM1 [PMID 2533352].
alpha-D-glucosyl-(1->4)-alpha-D-mannose is consumed under control of AGL, MGAM.
Isovalerylglucuronide is used to produce alcohol, alpha-D-glucuronic acid.
Glyceric acid 1,3-biphosphate is used to produce 3-phosphoglyceric acid, alpha-D-glucose 1,6-bisphosphate.
UDP-D-glucose is used to produce D-glucopyranose 1-phosphate, NADH, UDP, UDP-alpha-D-glucuronic acid, amylose.
Each of water, NAD(+) is used to produce NADH, UDP-alpha-D-glucuronic acid.
ATP is used to produce ADP, D-glucopyranose 6-phosphate.
UTP is used to produce UDP-D-glucose, diphosphate(4-).
D-glucopyranose 1-phosphate is used to produce 3-phosphoglyceric acid, D-glucopyranose 6-phosphate, UDP-D-glucose, alpha-D-glucose 1,6-bisphosphate, diphosphate(4-).
beta-D-fructofuranose 6-phosphate is used to produce D-glucopyranose 6-phosphate.
UDP-alpha-D-glucuronic acid is used to produce Isovalerylglucuronide, UDP.
alpha-D-glucose is used to produce ADP, D-glucopyranose 6-phosphate, glycogen.
sucrose is used to produce alpha-D-glucose [PMID 807575, 3800897, 3897250]; beta-D-fructofuranose.
phosphate(3-) is used to produce D-glucopyranose 1-phosphate, amylose.
glycogen is used to produce D-glucopyranose 1-phosphate, amylose, dextrin.
amylose is used to produce alpha-D-glucose, glycogen.
beta-D-fructofuranose is used to produce beta-D-fructofuranose 6-phosphate.
Each of dextrin, alpha-D-glucosyl-(1->4)-alpha-D-mannose is used to produce alpha-D-glucose.
D-glucopyranose 6-phosphate is used to produce D-glucopyranose 1-phosphate, beta-D-fructofuranose 6-phosphate.
AGL controls production of alpha-D-glucose [PMID 2961257, 9691087]; glycogen.
Each of AMY1A, AMY1B, AMY1C controls production of dextrin.
GBE1 controls production of glycogen.
GCK controls production of ADP; D-glucopyranose 6-phosphate [PMID 8325892].
GPI controls production of D-glucopyranose 6-phosphate, beta-D-fructofuranose 6-phosphate.
GUSB controls production of alcohol, alpha-D-glucuronic acid.
GYS2 controls production of UDP, amylose.
HK2 controls production of beta-D-fructofuranose 6-phosphate.
MGAM controls production of alpha-D-glucose [PMID 3897250, 12547908]; glycogen.
PGM1 controls production of D-glucopyranose 1-phosphate; D-glucopyranose 6-phosphate [PMID 2533352].
PGM2L1 controls production of 3-phosphoglyceric acid; alpha-D-glucose 1,6-bisphosphate [PMID 17804405, 18927083].
PYGL controls production of D-glucopyranose 1-phosphate, amylose.
SI controls production of alpha-D-glucose [PMID 807575, 3800897, 3897250, 7906143, 9446624, 12547908 and 1 more]; beta-D-fructofuranose [PMID 807575].
UGDH controls production of NADH, UDP-alpha-D-glucuronic acid.
UGP2 controls production of UDP-D-glucose, diphosphate(4-).
UGT2B11 controls production of Isovalerylglucuronide; UDP [PMID 8687483, 16258079].
Each of Glyceric acid 1,3-biphosphate, UTP reacts with D-glucopyranose 1-phosphate.
UDP-D-glucose reacts with NAD(+), water.
water reacts with NAD(+).
ATP reacts with alpha-D-glucose.
phosphate(3-) reacts with glycogen.

Genes (18): AGL, AMY1A, AMY1B, AMY1C, GBE1, GCK, GPI, GUSB, GYS2, HK2, MGAM, PGM1, PGM2L1, PYGL, SI, UGDH, UGP2, UGT2B11
Small molecules (27): 3-phosphoglyceric acid; ADP; ATP; D-glucopyranose 1-phosphate; D-glucopyranose 6-phosphate; Glyceric acid 1,3-biphosphate; Isovalerylglucuronide; NAD(+); NADH; UDP; UDP-D-glucose; UDP-alpha-D-glucuronic acid; UTP; alcohol; alpha-D-glucose; alpha-D-glucose 1,6-bisphosphate; alpha-D-glucosyl-(1->4)-alpha-D-mannose; alpha-D-glucuronic acid; amylose; beta-D-fructofuranose; beta-D-fructofuranose 6-phosphate; dextrin; diphosphate(4-); glycogen; phosphate(3-); sucrose; water